Small, Dense Low-Density Lipoprotein-Cholesterol and Atherosclerosis: Relationship and Therapeutic Strategies
Small, Dense Low-Density Lipoprotein-Cholesterol and Atherosclerosis: Relationship and Therapeutic Strategies. Xiao Jin, et al. Front Cardiovasc Med. 2021;8:804214. PMC8866335, F2

Mechanisms of atherosclerosis induced by sdLDL-C. (A) Lipid metabolism: SdLDL-C reduces the expression of ATF3 and EGR2, ATF3 decreases the ability of SR-BI by interacting with p53 and 4α and promotes CYP8B1 to inhibit cholesterol reverse transport; EGR2 leads to an increase in CE production and FC outflow, thus increasing the oxidation sensitivity of sdLDL-C. On the other hand, the low affinity of apoB-100 on the surface of LDL-C receptors and sdLDL-C makes it difficult for the receptors to recognize sdLDL-C and is more easily absorbed by phagocytes to form foam cells and promote the occurrence and development of AS. (B) Oxidative stress: The increase of sdLDL-C level reduces the production of VLCFA and miR-126, which affects lipid metabolism and fatty acid β oxidation; miR-126 affects HDL uptake, and enhances signal transduction resulting in AS. In addition, ox-sdLDL can also increase the expression of adhesion molecules and induce excessive production of ROS and RNS, resulting in the enhancement of oxidative stress to cause AS. (C) Fibrinolytic system: SdLDL-C increases the levels of PAI-1 and TXA2. PAI-1 inhibits the function of u-PA and t-PA, which easily leads to thrombosis. TXA2 activates TP receptor and activates RhoA/Rho21 kinase pathway through its G protein coupled receptor, and increases calcium levels in hepatic stellate cells, resulting in vasoconstriction, platelet aggregation, thrombosis and AS. (D) Inflammation: SdLDL-C levels reduces IDO, causing a decrease in vascular tolerance by affecting the Kyn pathway; LP-PLA2 increased that activated TRPC1/TRPC3 channels, calcium influx, Bax and caspase-3 pathways to cause apoptosis; increased expression of inflammatory cytokines and the formation of foam cell, suggesting an inflammatory response. SdLDL-C, small, dense low-density lipoprotein cholesterol; AS, atherosclerosis; CE, cholesterol ester; FC, free cholesterol; VLCFA, very-long-chain fatty acid; ATF3, activating transcription factor 3; LDs, lipid droplets; IDO, indoleamine 2,3-dioxygenase; LP-PLA2, lipoprotein-associated phospholipase A2; LPCs, lysophosphatidylcholine; ROS, reactive oxygen species; RNS, reactive nitrogen species; PAI-1, plasminogen activator inhibitor 1; TXA2, thromboxane A2; t-PA, tissue type plasminogen activator; u-PA, urokinase type plasminogen activator.

Candidate Homo sapiens genes, from OCR of the figure and alias matching: RHOA, RHO, CYP8B1, LDLR, ATF3, TRPC1, TRPC3, BAX
Candidate Mus musculus genes, from OCR of the figure and alias matching: fc, Rhoa, Rho, Cyp8b1, Ldlr, Atf3, Trpc1, Trpc3, Bax
